Automatic matches of the figure's words to Homo sapiens gene names (unchecked): SMAD2, SMAD3, BCL2, GSK3B, FRAT1, APC, CTNNB1
Automatic matches of the figure's words to Mus musculus gene names (unchecked): Smad2, Smad3, Bcl2, Frat1, Apc, Ctnnb1

Caption: Activation (sharp arrows) or inhibition (blunt arrows) in normal signaling is indicated in black. Aberrant activation or inhibition, downregulation of miR-34a-3p and upregulation of target proteins is indicated in red. Deregulation of TGF-β pathway by overexpression of SMAD4 may increase cell proliferation, deregulation of Wnt pathway by overexpression of FRAT1 may increase cell proliferation and inhibit apoptosis. Overexpression of BCL2 may inhibit apoptosis. TGF-β: transforming growth factor β; LRP: low-density lipoprotein receptor-related protein; GSK-3β: glycogen synthase kinase 3β; APC: adenomatous polyposis coli; TCF: T-cell factor; Cyto C: Cytochrome C; Apaf-1: apoptotic peptidase activating factor 1.
Paper: MiR-34a-3p alters proliferation and apoptosis of meningioma cells in vitro and is directly targeting SMAD4, FRAT1 and BCL2. Tamara V. Werner, et al. Aging (Albany NY). 2017 Mar;9(3):932-944. PMC5391240, F5
Pathway figure: MiR-34a-3p alters proliferation and apoptosis of meningioma cells in vitro and is directly targeting SMAD4, FRAT1 and BCL2
